Organisms with evidence: Pseudomonas putida, Antirrhinum majus, Arabidopsis thaliana
Source: MetaCyc

Reactions in order:
1. benzoate + NADH + 2 H+ <=> benzaldehyde + H2O + NAD+ (EC 1.2.1.28)
   enzyme: benzaldehyde dehydrogenase, gene not recorded; inhibited by Cu2+
   enzyme: benzaldehyde dehydrogenase [Pseudomonas putida], encoded by ntnC (O52642), xylC (P43503)
   enzyme: benzaldehyde dehydrogenase, gene not recorded; inhibited by benzaldehyde
   enzyme: 4-hydroxybenzaldehyde dehydrogenase [Antirrhinum majus], encoded by BALDH
   enzyme: 4-hydroxybenzaldehyde dehydrogenase [Arabidopsis thaliana], encoded by AAO4
2. H+ + benzaldehyde + NADH <=> benzyl alcohol + NAD+ (EC 1.1.1.90)
   enzyme: benzyl alcohol dehydrogenase [Pseudomonas putida], encoded by xylB (P39849); cofactors: Zn2+; inhibited by N-ethylmaleimide, NADH (noncompetitive)
3. benzyl alcohol => salicyl alcohol
   no enzyme is linked to this step in the database
4. benzaldehyde => salicylaldehyde
   no enzyme is linked to this step in the database
   follows step 1
5. salicylaldehyde + a reduced unknown electron carrier => salicyl alcohol + an oxidized unknown electron carrier (EC 1)
   no enzyme is linked to this step in the database
6. UDP-α-D-glucose + salicyl alcohol => H+ + salicin + UDP (EC 2.4.1.172)
   no enzyme is linked to this step in the database
   follows step 3

Genes (5): ntnC, xylC, BALDH, AAO4, xylB

This is the pathway salicin biosynthesis

Identifier: PWY-6766
Pathway class: Aromatic Compound Biosynthesis
Linked pathways: benzaldehyde -> benzoate biosynthesis I (CoA-dependent, beta-oxidative); benzoate -> benzoate biosynthesis I (CoA-dependent, beta-oxidative); benzoyl-CoA -> benzoate biosynthesis I (CoA-dependent, beta-oxidative)
Expected taxonomic range: Salix; Populus
Expected taxonomic range: Populus
